type III effector protein AvrPto1
KEGG ortholog K13451
Symbol: avrPto1

[Pathways]
  Plant-pathogen interaction (map04626)

[References]
  Anderson JC et al. Host-mediated phosphorylation of type III effector AvrPto promotes Pseudomonas virulence and avirulence in tomato. Plant Cell 18:502-14 (2006) PMID:16399801
